A human gene variant entry

## Variations
* mutations; OmimVar: 122500

## Networks
* Steroid hormone biosynthesis (nt06019)

## Diseases
* Corticosteroid-binding globulin (CBG) deficiency (H01163)

Name of this variant: SERPINA6 mutation
KEGG variant 866v1, Homo sapiens
Type: Loss of function
Gene: SERPINA6  corticosteroid-binding globulin precursor

## References
* Van Baelen H et al. Decreased cortisol-binding affinity of transcortin Leuven is associated with an amino acid substitution at residue-93. Steroids 58:275-7 (1993) PMID:8212073
* Van Baelen H et al. Transcortin Leuven: a variant of human corticosteroid-binding globulin with decreased cortisol-binding affinity. J Biol Chem 257:3397-400 (1982) PMID:7061486
* Brunner E et al. Hereditary corticosteroid-binding globulin deficiency due to a missense mutation (Asp367Asn, CBG Lyon) in a Brazilian kindred. Clin Endocrinol (Oxf) 58:756-62 (2003) doi:10.1046/j.1365-2265.2003.01783.x
* Buss C et al. Haploinsufficiency of the SERPINA6 gene is associated with severe muscle fatigue: A de novo mutation in corticosteroid-binding globulin deficiency. J Neural Transm (Vienna) 114:563-9 (2007) doi:10.1007/s00702-006-0620-5
* Emptoz-Bonneton A et al. Novel human corticosteroid-binding globulin variant with low cortisol-binding affinity. J Clin Endocrinol Metab 85:361-7 (2000) doi:10.1210/jcem.85.1.6315
